# bile-acid 7alpha-dehydratase
EC 4.2.1.106
Class: Lyases > Carbon-oxygen lyases > Hydro-lyases
Systematic name: 7alpha,12alpha-dihydroxy-3-oxochol-4-enoyl-CoA hydro-lyase (12alpha-hydroxy-3-oxochola-4,6-dienoyl-CoA-forming)
Also called: baiE (gene name); 7alpha,12alpha-dihydroxy-3-oxochol-4-enoate hydro-lyase; 7alpha,12alpha-dihydroxy-3-oxochol-4-enoate hydro-lyase (12alpha-hydroxy-3-oxochola-4,6-dienoate-forming); BA7 alpha dehydratase

Reaction
7alpha,12alpha-dihydroxy-3-oxochol-4-en-24-oyl-CoA = 12alpha-hydroxy-3-oxochola-4,6-dien-24-oyl-CoA + H2O

Reactions in KEGG
7alpha,12alpha-Dihydroxy-3-oxochol-4-enoate <=> 12alpha-Hydroxy-3-oxochola-4,6-dienoate + H2O (R07318)
7alpha-Hydroxy-3-oxochol-4-en-24-oyl-CoA <=> 3-Oxochola-4,6-dien-24-oyl-CoA + H2O (R11566)
7alpha,12alpha-Dihydroxy-3-oxochol-4-en-24-oyl-CoA <=> 12alpha-Hydroxy-3-oxochola-4,6-dien-24-oyl-CoA + H2O (R11565)

Substrates
7alpha,12alpha-dihydroxy-3-oxochol-4-en-24-oyl-CoA

Products
12alpha-hydroxy-3-oxochola-4,6-dien-24-oyl-CoA; H2O

Pathways
Secondary bile acid biosynthesis (map00121)

Comment
This enzyme, characterized from the gut bacterium Clostridium scindens (previously known as Eubacterium sp. strain VPI 12708), participates in the 7-dehydroxylation process associated with bile acid degradation.

Orthologs
bile-acid 7alpha-dehydratase (baiE, K15872)

History
EC 4.2.1.106 created 2005, modified 2016

References
Mallonee DH et al. Cloning and sequencing of a bile acid-inducible operon from Eubacterium sp. strain VPI 12708. J Bacteriol 172:7011-9 (1990) PMID:2254270
Dawson JA et al. Expression and characterization of a C24 bile acid 7 alpha-dehydratase from Eubacterium sp. strain VPI 12708 in Escherichia coli. J Lipid Res 37:1258-67 (1996) PMID:8808760
Bhowmik S et al. Structure and functional characterization of a bile acid 7alpha dehydratase BaiE  in secondary bile acid synthesis. Proteins 84:316-31 (2016) PMID:26650892
